RHEA:46400: 2 reduced [adrenodoxin] + cholesterol + O2 + 2 H(+) = (25R)-cholest-5-ene-3beta,26-diol + 2 oxidized [adrenodoxin] + H2O

Participants:
- 2 x reduced [adrenodoxin]: GENERIC:9998; reactive part [2Fe-2S](1+) (CHEBI:33738)
- 2 x H(+) [hydron]: CHEBI:15378; formula H, charge 1; SMILES [H+]
- cholesterol: CHEBI:16113; formula C27H46O, charge 0; SMILES CC(C)CCC[C@@H](C)[C@H]1CC[C@H]2[C@@H]3CC=C4C[C@@H](O)CC[C@]4(C)[C@H]3CC[C@]12C
- O2 [dioxygen]: CHEBI:15379; formula O2, charge 0; SMILES O=O
- (25R)-cholest-5-ene-3beta,26-diol [(25R)-cholest-5-ene-3β,26-diol]: CHEBI:76591; formula C27H46O2, charge 0; SMILES C[C@@H](CO)CCC[C@@H](C)[C@H]1CC[C@H]2[C@@H]3CC=C4C[C@@H](O)CC[C@]4(C)[C@H]3CC[C@]12C
- H2O [water]: CHEBI:15377; formula H2O, charge 0; SMILES O
- 2 x oxidized [adrenodoxin]: GENERIC:9999; reactive part [2Fe-2S](2+) (CHEBI:33737)
Reaction SMILES (left to right): S1[Fe]S[Fe+]1.S1[Fe]S[Fe+]1.[H][C@@]12C/C=C3/C[C@@H](O)CC[C@]3(C)[C@@]1([H])CC[C@@]1(C)[C@@]2([H])CC[C@]1([H])[C@H](C)CCCC(C)C.O=O.[H+].[H+]>>[H][C@@]12C/C=C3/C[C@@H](O)CC[C@]3(C)[C@@]1([H])CC[C@@]1(C)[C@@]2([H])CC[C@]1([H])[C@H](C)CCC[C@@H](C)CO.S1[Fe+]S[Fe+]1.S1[Fe+]S[Fe+]1.[H]O[H]
Status: approved, chemically balanced.

Enzymes curated in Swiss-Prot (4 proteins, 4 organisms):
- Homo sapiens (Human): CYP27A1, Sterol 26-hydroxylase, mitochondrial (Q02318; physiological direction left-to-right; experimental; PMID:12077124, PMID:21411718, PMID:9660774)
- Rattus norvegicus (Rat): Cyp27a1, Sterol 26-hydroxylase, mitochondrial (P17178; physiological direction left-to-right; experimental; PMID:2175615)
- Mus musculus (Mouse): Cyp27a1, Sterol 26-hydroxylase, mitochondrial (Q9DBG1; physiological direction left-to-right; by similarity)
- Oryctolagus cuniculus (Rabbit): CYP27A1, Sterol 26-hydroxylase, mitochondrial (P17177; physiological direction left-to-right; by similarity)

Literature: PMID:9660774
